Reaction: prochaetoglobosin I + Reduced flavin + O2 = prochaetoglobosin IV + Flavin + H2O
Not balanced or not checked.

The same reaction in each source database:
- ModelSEED: O2 + Reduced flavin + prochaetoglobosin I = H2O + H+ + Flavin + prochaetoglobosin IV

Names: prochaetoglobosin I oxygenase

Source identifiers: ModelSEED rxn41193
MetaNetX MNXR183905
